cyclopropanated alpha meroacid ACP (2 cyclopropane rings) (cpd15975) in ModelSEED biochemistry

formula C63H119N2O7PRS, charge -1, mass 1079.0

BiGG meroacidcyc2ACP

Formed in:
- S-Adenosyl-L-methionine + cyclopropanated alpha meroacid ACP (1 cyclopropane ring) <=> S-Adenosyl-homocysteine + H+ + cyclopropanated alpha meroacid ACP (2 cyclopropane rings) (rxn10641)
Consumed in:
- AMP + H+ + cyclopropanated alpha meroacid ACP (2 cyclopropane rings) <=> ACP + cyclopropanated alpha meroacid AMP (2 cyclopropane rings) (rxn10654)